# Flavoproteins
Organism: Homo sapiens
Source: HGNC, mainclass

Members (121):
ACAD10, ACAD11, ACAD8, ACAD9, ACADL, ACADM, ACADS, ACADSB, ACADVL, ACOX1, ACOX2, ACOX3, ACOXL, AGPS, AIFM1, AIFM2, AOX1, BLVRB, CHDH, COQ6, CRY1, CRY2, CYB5R1, CYB5R2, CYB5R3, CYB5R4, CYB5RL, CYBB, D2HGDH, DAO, DDO, DHCR24, DHODH, DLD, DMGDH, DPYD, DUOX1, DUOX2, DUS2, ERO1A, ERO1B, ETFA, ETFB, ETFDH, FDXR, FLAD1, FMO1, FMO2, FMO3, FMO4
FMO5, FOXRED1, FOXRED2, GCDH, GFER, GPD2, GSR, HAO1, HAO2, IL4I1, ILVBL, IVD, IYD, KDM1A, KDM1B, KMO, L2HGDH, LDHD, MAOA, MAOB, MICAL1, MICAL2, MICAL3, MMACHC, MTHFR, MTO1, MTRR, NDOR1, NDUFA10, NDUFA9, NDUFV1, NOS1, NOS2, NOS3, NOX1, NOX5, NQO1, NQO2, PAOX, PCYOX1, PCYOX1L, PIPOX, PNPO, POR, PPCDC, PPOX, PRODH, PRODH2, PYROXD1, QSOX1
QSOX2, RETSAT, RFK, RNLS, SARDH, SDHA, SLC52A1, SLC52A2, SLC52A3, SMOX, SQLE, SQOR, STEAP1, STEAP2, STEAP3, STEAP4, SUGCT, TXNRD1, TXNRD2, TXNRD3, XDH